5-Oxoavermectin ''1a'' aglycone + NADPH + H+ <=> Avermectin B1a aglycone + NADP+
KEGG reaction R06473

Equation:
5-Oxoavermectin ''1a'' aglycone + NADPH + H+ <=> Avermectin B1a aglycone + NADP+

Compounds:
- NADPH (C00005, C21H30N7O17P3)
- NADP+ (C00006, C21H29N7O17P3)
- H+ (C00080, H)
- 5-Oxoavermectin ''1a'' aglycone (C11978, C34H46O8)
- Avermectin B1a aglycone (C11979, C34H48O8)

Substrate-product pairs:
- NADPH / NADP+ (RC00001)
- 5-Oxoavermectin ''1a'' aglycone / Avermectin B1a aglycone (RC01528)

Pathways:
- Biosynthesis of 12-, 14- and 16-membered macrolides (map00522)
- Metabolic pathways (map01100)
- Biosynthesis of secondary metabolites (map01110)

Modules:
- Avermectin biosynthesis, 2-methylbutanoyl-CoA/isobutyryl-CoA => 6,8a-Seco-6,8a-deoxy-5-oxoavermectin 1a/1b aglycone => avermectin A1a/B1a/A1b/B1b (M00777)

Orthologs:
- C-5 ketoreductase (aveF, K14373)

Comment:
- C-5 ketoreductase,AveF
